MNXR163890: 3-sn-phosphatidyl-L-serine sn-1 acylhydrolase

Reaction: 1-Acyl-sn-glycero-3-phosphoserine + H2O = Fatty acid + glycerophosphoserine
Not balanced or not checked.
Compounds:
- 1-Acyl-sn-glycero-3-phosphoserine (MNXM1108065; keggC:C18125), C7H13NO9P*, charge 0, SMILES [*]C(=O)OCC(O)COP(=O)(O)OC[C@H](N)C(=O)O
- H2O (WATER; mnx:WATER), H2O, charge 0, SMILES [H]O[H]
- Fatty acid (MNXM739606; keggC:C00162), CHO2*, charge 0, SMILES [*]C(=O)O
- glycerophosphoserine (MNXM741694; chebi:61931), C6H13NO8P, charge -1, SMILES [NH3+][C@@H](COP(=O)([O-])OCC(O)CO)C(=O)[O-]
EC numbers: 3.1.1.111 (phosphatidylserine sn-1 acylhydrolase)

The same reaction in each source database:
- KEGG R12537 (3-sn-phosphatidyl-L-serine sn-1 acylhydrolase): 1-Acyl-sn-glycero-3-phosphoserine + H2O <=> Glycerophosphoserine + Fatty acid
